FAS-associated factor 1
KEGG ortholog K20703
Symbol: FAF1

[Pathways]
Toll and Imd signaling pathway (map04624)

[Genes in model organisms]
Homo sapiens (human): FAF1
Mus musculus (house mouse): Faf1
Drosophila melanogaster (fruit fly): casp
Caenorhabditis elegans (nematode): ubxn-3
Rattus norvegicus (rat): Faf1
Danio rerio (zebrafish): faf1

[References]
Ryu SW et al. Identification and characterization of human Fas associated factor 1, hFAF1. Biochem Biophys Res Commun 262:388-94 (1999) doi:10.1006/bbrc.1999.1217
